ClC2-VClamp-Prescott.ode (SBML model, repository matthiaskoenig/sbmlutils)

XPP model
This model was converted from XPP ode format to SBML using sbmlutils-0.1.5a6.
# ClC2-VClamp-Prescott # Written by Steve Prescott, 2012 # from Ratte and Prescott (ClC-2 channels regulate neuronal excitability, not intracellular chloride levels. J Neurosci 2011; 31: 15838-15843) # This is the code for voltage clamp simulations # Designed for XPPAUT
v=va+vb*heav(t>tb)+vc*heav(t>tc) # specify changes in command voltage... this sequence steps from -70 to +60 to -90 param va=-70, vb=130, vc=-150 # specify time of steps (in ms) param tb=2000, tc=4000 aux v_=v
# other equations are like in code for current clamp, except that Cli also depends on intracellular dialysis in this code # synaptic excitation and adaptation have been removed. Ina, IK, and Ileak have been left but are irrelevant unless you wish to measure them # outputs of interest are intracellular chloride Cli and Iclc2. # synaptic inhibition is intact so that one can apply a chloride load
dw/dt = phi*(winf(V)-w)/tauw(V) w(0)=0.000025 minf(v)=.5*(1+tanh((v-v1)/v2)) winf(v)=.5*(1+tanh((v-v3)/v4)) tauw(v)=1/cosh((v-v3)/(2*v4)) param vk=-90,vl=-70,vna=45 param gk=20,gl=1,gna=20 param v1=-1.2,v2=18 # v1 and v2 correspond to beta_m and gamma_m in paper param v3=-9,v4=10 # v3 and v4 correspond to beta_w and gamma_w in paper param phi=.25,cap=2
# SYNAPTIC INHIBITION
# Here is the second WIENER VARIABLE... gives Ornstein-Uhlenbeck process for synaptic inhibition wiener nz2 aux ginh_=(ginh*inorm+ginh_avg)*irect*(0+oninh(t)+offinh(t)) dginh/dt=-ginh/tau_inh+scale_inh*nz2 inorm=sqrt(2/tau_inh) irect=heav((ginh*inorm+ginh_avg)>0) par scale_inh=0 par tau_inh=10 par ginh_avg=1 # See below for reversal potentials associated with chloride oninh(t)=heav(t>=tst_oninh)*1 offinh(t)=heav(t>(tst_oninh+tr_offinh))*(-1) param tst_oninh=0,tr_offinh=4000 # to give non-noisy gaba application # set scale_inh to 0 # set intensity by ginh_avg # set duration (onset and offset) by tst_oninh and tr_offinh # currently set to have open gaba channels during voltage command step to 0 mV, and then they close during step to -90 mV
# ClC-2
# parameters based on Staley 94 J Neurophysiol paper # voltage-dependence is relative to Ecl, which is how you get rectification dp/dt = (pinf(V)-p)/taup pinf(V)=1/(1+exp((vcl-betap-v)/gammap)) param betap=15, gammap=-14 # v1/2 (i.e. betap) and vslope (gammaP) taken from Staley 94, tau is an estimate from that same paper. param taup=300 # estimate (slow) tau from Zuniga et al. 2004 J Physiol, at body temp (which is what Staley used in 94) p(0)=0 # instead of using original rectification strategy, you can get simple rectification with the following param # betap=0 (centers curve on vcl), gammap=-0.0001 (makes the curve very steep), taup=0.1 (makes activation instantaneous) aux Iclc2 = gclc*p*(V-Vcl) param gclc=0
# CHLORIDE HANDLING
# GHK equation, where 4 is for ratio of Cl to bicarb flux Vgaba = 1000*R*Tem/F*ln((4*cli+bicarb*11.8)/(4*clo+bicarb*25)) # bicarb can be set to 1 or 0 to include or exclude bicarbonate component param bicarb=1
# Nernst equations vbicarb = 1000*R*Tem/F*ln((bicarb*11.8)/(bicarb*25)) Vcl = 1000*R*Tem/F*ln(cli/clo) aux vcl_=vcl aux vgaba_=vgaba
param F=96485, R=8.3, Tem=310 param clo=120 cli(0)=6
x = (Vbicarb-Vgaba)/(Vbicarb-Vcl) # based on ginh(v-vgaba) = x*ginh(v-vcl) + (1-x)ginh(v-vbicarb), re-arrange to find x, which apportions to current (ion flux) attributable to each ion species aux x_ = x
# Next line updates intracellular chloride concentration, including intracellular dialysis from recording pipette dcli/dt = SAvol*((ginh*inorm+ginh_avg)*irect*x*(0+oninh(t)+offinh(t))*(v-Vcl)+gkcc2*(Vk-Vcl)+gclc*p*(V-Vcl))/F+(pip_cl-cli)/tau_pip # note for gaba current that driving force is calculated as v-Vcl and is multiplied by x in order to isolate chloride component of the total current. param pip_cl=4, tau_pip=1000
param gkcc2=.7 aux Ikcc2 = gkcc2*(Vk-Vcl) # Note that kcc2 does not appear in current balance equation because it is electroneutral (i.e. Cl and K flux cancel each other out)
# SHAPE
# for sphere: vol=(4/3)*pi*(ra^3), SA=4*pi*(ra^2), SA/vol=3/ra # for a cylinder: vol=pi*h*(ra^2), SA=2*pi*ra*(ra+h), SA/vol=(2/ra)+(2/h) -> Sa/vol=2/ra if you exlclude ends...assume it is connected to adjoining cylinders # Therefore, shape = 3 for sphere; =2 for cylinder without ends param shape=3 !SAvol=shape/(10*ra) # note because of units, factor of 10 is applied to denominator (convert mm to cm to get cm^3 for dealing with volumes) # Radius now specified in mm, 6.3 microns ->0.0063 mm, param ra=.0063 # this radius gives surface area (of sphere) of 5x10^-6 cm^2 # Adjust to simulate cylindrical dendrite
# PRACTICAL DETAILS FOR XPP
@ total=20000,dt=.1,xlo=-100,xhi=60,ylo=-.125,yhi=.6,xp=v,yp=w @ meth=Euler # ALWAYS USE EULER METHOD WITH NOISE PROCESSES (although there are no such mechanisms in this code @ dsmin=1e-5,dsmax=.1,parmin=0,parmax=80, autoxmin=0,autoxmax=80,autoymin=-80,autoymax=40 @ MAXSTOR=1000000
done
This file has been produced by sbmlutils.
Copyright © 2017 Matthias Koenig
Redistribution and use of any part of this model, with or without modification, are permitted provided that the following conditions are met:
Redistributions of this SBML file must retain the above copyright notice, this list of conditions and the following disclaimer.
Redistributions in a different form must reproduce the above copyright notice, this list of conditions and the following disclaimer in the documentation and/or other materials provided with the distribution.


Rules and equations
- v = va + vb * heav(t > tb) + vc * heav(t > tc)
- v_ = v
- (variable not named in the file) = phi * (winf(V) - w) / tauw(V)
- (variable not named in the file) = 0.5 * (1 + tanh((v - v1) / v2))
- (variable not named in the file) = 0.5 * (1 + tanh((v - v3) / v4))
- (variable not named in the file) = 1 / cosh((v - v3) / (2 * v4))
- ginh_ = (ginh * inorm + ginh_avg) * irect * (0 + oninh(t) + offinh(t))
- (variable not named in the file) = (-ginh) / tau_inh + scale_inh * nz2
- inorm = sqrt(2 / tau_inh)
- irect = heav(ginh * inorm + ginh_avg > 0)
- (variable not named in the file) = heav(t > tst_oninh + tr_offinh) * (-1)
- (variable not named in the file) = (pinf(V) - p) / taup
- (variable not named in the file) = 1 / (1 + exp((vcl - betap - v) / gammap))
- Iclc2 = gclc * p * (V - Vcl)
- Vgaba = 1000 * R * Tem / F * ln((4 * cli + bicarb * 11.8) / (4 * clo + bicarb * 25))
- vbicarb = 1000 * R * Tem / F * ln(bicarb * 11.8 / (bicarb * 25))
- Vcl = 1000 * R * Tem / F * ln(cli / clo)
- vcl_ = vcl
- vgaba_ = vgaba
- x = (Vbicarb - Vgaba) / (Vbicarb - Vcl)
- x_ = x
- (variable not named in the file) = SAvol * ((ginh * inorm + ginh_avg) * irect * x * (0 + oninh(t) + offinh(t)) * (v - Vcl) + gkcc2 * (Vk - Vcl) + gclc * p * (V - Vcl)) / F + (pip_cl - cli) / tau_pip
- Ikcc2 = gkcc2 * (Vk - Vcl)
- (variable not named in the file) = shape / (10 * ra)

Functions
- max(x, y) = {x if x > y; otherwise y}
- min(x, y) = {x if x < y; otherwise y}
- heav(x) = {0 if x < 0; 1 if x > 0}

Parameters
va = -70; vb = 130; vc = -150; tb = 2000; tc = 4000; w = 2.5e-05; vk = -90; vl = -70; vna = 45; gk = 20; gl = 1; gna = 20
v1 = -1.2; v2 = 18; v3 = -9; v4 = 10; phi = 0.25; cap = 2; nz2 = 0; scale_inh = 0; tau_inh = 10; ginh_avg = 1; tst_oninh = 0; tr_offinh = 4000
betap = 15; gammap = -14; taup = 300; p = 0; gclc = 0; bicarb = 1; F = 96485; R = 8.3; Tem = 310; clo = 120; cli = 6; pip_cl = 4
tau_pip = 1000; gkcc2 = 0.7; shape = 3; ra = 0.0063